A human gene variant entry

Variations:
- mutations; OmimVar: 300746

Networks:
- Coagulation cascade (nt06514)

Diseases:
- Hemophilia (H00219)
- Inherited thrombophilia (H00223)

Drugs that target it:
- Coagulation factor IX (DG00171): D05201<JP> D08794<JP> D08797<JP/US> D10401 D10522<JP> D10538 D10757<JP> D10770<JP>
- Fidanacogene elaparvovec: D12908

The variant described above: F9 mutation
KEGG variant 2158v1, Homo sapiens
Type: Loss of function
Gene: F9  coagulation factor IX isoform 1 preproprotein

References:
- Berntorp E et al. Haemophilia. Nat Rev Dis Primers 7:45 (2021) PMID:34168126
- Dautaj A et al. Hereditary thrombophilia. Acta Biomed 90:44-46 (2019) PMID:31577252
